MNXR121350: reaction in the MetaNetX namespace

Reaction: di-trans,octa-cis-undecaprenyl diphosphate (MNXM1364683) + di-trans,octa-cis-undecaprenyl phosphate (MNXM1372532) + a peptidoglycan-wall teichoic acid complex (MNXM166812) = a lipid II (MNXM163519) + a polyisoprenyl-teichoic acid (MNXM21999) + H2O (WATER)
Not balanced or not checked.
Compounds:
- di-trans,octa-cis-undecaprenyl diphosphate (MNXM1364683; chebi:58405), C55H89O7P2, charge -3, SMILES CC(C)=CCC/C(C)=C/CC/C(C)=C/CC/C(C)=C\CC/C(C)=C\CC/C(C)=C\CC/C(C)=C\CC/C(C)=C\CC/C(C)=C\CC/C(C)=C\CC/C(C)=C\COP(=O)([O-])OP(=O)([O-])[O-]
- di-trans,octa-cis-undecaprenyl phosphate (MNXM1372532; chebi:60392), C55H89O4P, charge -2, SMILES CC(C)=CCC/C(C)=C/CC/C(C)=C/CC/C(C)=C\CC/C(C)=C\CC/C(C)=C\CC/C(C)=C\CC/C(C)=C\CC/C(C)=C\CC/C(C)=C\CC/C(C)=C\COP(=O)([O-])[O-]
- a peptidoglycan-wall teichoic acid complex (MNXM166812; metacycM:Teichoic-Peptidoglycan-Complex), C58H95N10O38P2*2, charge -3, SMILES [*]OC[C@@H](O)COP(=O)([O-])O[C@H]1[C@H](O)[C@H](NC(C)=O)[C@H](O[C@H]2[C@H](O)[C@@H](NC(C)=O)[C@@H](OP(=O)([O-])OC[C@H]3O[C@H](O)[C@H](NC(C)=O)[C@@H](O[C@H](C)C(=O)N[C@@H](C)C(=O)N[C@H](CCC(=O)N[C@@H](CCC[C@H]([*])[NH3+])C(=O)N[C@H](C)C(=O)N[C@H](C)C(=O)[O-])C(=O)[O-])[C@@H]3O[C@H]3O[C@H](CO)[C@@H](O)[C@H](O)[C@H]3NC(C)=O)O[C@@H]2CO)O[C@@H]1CO
- a lipid II (MNXM163519; metacycM:NAcMur-Peptide-NAcGlc-Undecaprenols), C94H152N8O26P2*, charge -3, SMILES [*]C([NH3+])CCC[C@H](NC(=O)CC[C@@H](NC(=O)[C@H](C)NC(=O)[C@@H](C)O[C@@H]1[C@@H](NC(C)=O)[C@@H](OP(=O)([O-])OP(=O)([O-])OC/C=C(/C)CC/C=C(/C)CC/C=C(/C)CC/C=C(/C)CC/C=C(/C)CC/C=C(/C)CC/C=C(/C)CC/C=C(/C)CC/C=C(\C)CC/C=C(\C)CCC=C(C)C)O[C@H](CO)[C@H]1O[C@@H]1O[C@H](CO)[C@@H](O)[C@H](O)[C@H]1NC(C)=O)C(=O)[O-])C(=O)N[C@H](C)C(=O)N[C@H](C)C(=O)[O-]
- a polyisoprenyl-teichoic acid (MNXM21999; metacycM:Teichoic-Acid), C74H121N2O22P3*, charge -3, SMILES [*]OC[C@@H](O)COP(=O)([O-])O[C@H]1[C@H](O)[C@H](NC(C)=O)[C@H](OC2[C@@H](CO)O[C@H](OP(=O)([O-])OP(=O)([O-])OC/C=C(/C)CC/C=C(/C)CC/C=C(/C)CC/C=C(/C)CC/C=C(/C)CC/C=C(/C)CC/C=C(/C)CC/C=C(/C)CC/C=C(\C)CC/C=C(\C)CCC=C(C)C)[C@H](NC(C)=O)[C@H]2O)O[C@@H]1CO
- H2O (WATER; mnx:WATER), H2O, charge 0, SMILES [H]O[H]
EC numbers: 2.7.8.M1

The same reaction in each source database:
- MetaCyc RXN-18033: a polyisoprenyl-teichoic acid + a lipid II + H2O => a peptidoglycan-wall teichoic acid complex + di-trans,octa-cis-undecaprenyl phosphate + di-trans,octa-cis-undecaprenyl diphosphate + 2 H+
